Left side:
- (3R,5R)-clavulanate-9-aldehyde [clavaldehyde(1−)]: CHEBI:78625; formula C8H6NO5, charge -1; SMILES O=C/C=C1\O[C@@H]2CC(=O)N2[C@H]1C(=O)[O-]
- NADPH [NADPH(4−)]: CHEBI:57783; formula C21H26N7O17P3, charge -4; SMILES NC(=O)C1=CN([C@@H]2O[C@H](COP(=O)([O-])OP(=O)([O-])OC[C@H]3O[C@@H](n4cnc5c(N)ncnc54)[C@H](OP(=O)([O-])[O-])[C@@H]3O)[C@@H](O)[C@H]2O)C=CC1
- H(+) [hydron]: CHEBI:15378; formula H, charge 1; SMILES [H+]
Right side:
- clavulanate: CHEBI:487869; formula C8H8NO5, charge -1; SMILES O=C([O-])[C@H]1/C(=C/CO)O[C@@H]2CC(=O)N21
- NADP(+) [NADP(3−)]: CHEBI:58349; formula C21H25N7O17P3, charge -3; SMILES NC(=O)c1ccc[n+]([C@@H]2O[C@H](COP(=O)([O-])OP(=O)([O-])OC[C@H]3O[C@@H](n4cnc5c(N)ncnc54)[C@H](OP(=O)([O-])[O-])[C@@H]3O)[C@@H](O)[C@H]2O)c1
Reaction SMILES (left to right): O=C/C=C1\O[C@@H]2CC(=O)N2[C@H]1C(=O)[O-].NC(=O)C1=CN([C@@H]2O[C@H](COP(=O)([O-])OP(=O)([O-])OC[C@H]3O[C@@H](N4C=NC5=C4N=CN=C5N)[C@H](OP(=O)([O-])[O-])[C@@H]3O)[C@@H](O)[C@H]2O)C=CC1.[H+]>>[H][C@@]12CC(=O)N1[C@@H](C(=O)[O-])/C(=C/CO)O2.NC(=O)C1=CC=C[N+]([C@@H]2O[C@H](COP(=O)([O-])OP(=O)([O-])OC[C@H]3O[C@@H](N4C=NC5=C4N=CN=C5N)[C@H](OP(=O)([O-])[O-])[C@@H]3O)[C@@H](O)[C@H]2O)=C1
Status: approved, chemically balanced.

Literature: PMID:9614345

These participants make up RHEA:42068: (3R,5R)-clavulanate-9-aldehyde + NADPH + H(+) = clavulanate + NADP(+)
Cross-references: KEGG R05471; MetaCyc RXN-8893
